Signalling family: BSP signalling
Organism: Homo sapiens
Source: CellChatDB v2

Ligand -> receptor pairs (+ joins subunits):
IBSP -> ITGAV+ITGB3 (ecm-receptor; KEGG: hsa04512)
IBSP -> ITGAV+ITGB5 (ecm-receptor; KEGG: hsa04512)

Ligand-side genes: IBSP (Integrin-binding sialoprotein)
Receptor genes: ITGAV (Integrin alpha-V); ITGB3 (Integrin beta-3); ITGB5 (Integrin beta-5)